Organism: Homo sapiens

Regulation collected from pathway and interaction resources:
- AKT2 (RAC-beta serine/threonine-protein kinase) activates [this gene product] [PhosphoSite, SIGNOR; PMID 19576997, 29301787]
- hsa-miR-139 targets the mRNA of [this gene product] [miRTarBase; PMID 31839712]
- Small molecules without a cited paper, each acts on [this gene product]: 148124, 5426 [CancerDrugsDB]
- Phosphorylation at Ser1424 by AKT2 [PhosphoSite, SIGNOR; PMID 29301787]
- Phosphorylation at Ser1463 by AKT2 [PhosphoSite, SIGNOR; PMID 29301787]
- Phosphorylation at Ser1466 by AKT2 [PhosphoSite, SIGNOR; PMID 29301787]
- Binding partners, no direction known: ATOX1 [BioGRID, HINT, HPRD, Lit-BM-17, MPPI; PMID 12679332, 10497213, 10557326, 19453293, 31283225]; PDZD11 [HPRD, IntAct, Lit-BM-17, SPIKE; PMID 16051599]

Intercellular roles and location: intracellular, plasma membrane, receptor, transmembrane

Target: ATP7A
Identifier: Q04656
Protein name: Copper-transporting ATPase 1